natamycin biosynthetic gene cluster from Streptomyces gilvosporeus (MIBiG BGC0001690)

Organism: Streptomyces gilvosporeus (NCBI taxon 553510)
Biosynthetic class: PKS
Locus: KX458106.1
Annotation: completeness unknown, quality questionable.

Compounds
natamycin: C33H47NO13, 665.3047 Da; SMILES C[C@@H]1C/C=C/C=C/C=C/C=C/[C@@H](C[C@H]2[C@@H]([C@H](C[C@](O2)(C[C@H](C[C@@H]3[C@H](O3)/C=C/C(=O)O1)O)O)O)C(=O)O)O[C@H]4[C@H]([C@H]([C@@H]([C@H](O4)C)O)N)O; bioactivity: antifungal

Genes, in cluster order
AQT01379.1 (398 aa, + strand): hypothetical protein. predicted role: biosynthetic, additional; domains Orn_Arg_deC_N, Orn_DAP_Arg_deC
AQT01380.1 (457 aa, + strand): SgnH. predicted role: transport
AQT01381.1 (397 aa, - strand): SgnD. predicted role: biosynthetic, additional; domains p450
AQT01382.1 (6805 aa, + strand): SgnS1. predicted role: biosynthetic; domain order PKS_Docking_Nterm - PKS_KS(Modular-KS) - PKS_AT - PKS_KR - PKS_PP - PKS_KS(Modular-KS) - PKS_AT - PKS_DH - PKS_KR - ACP - PKS_KS(Modular-KS) - PKS_AT - PKS_DH - PKS_KR - PKS_PP - PKS_KS(Modular-KS) - PKS_AT - PKS_DH - PKS_KR - ACP - PKS_Docking_Cterm
AQT01383.1 (238 aa, - strand): SgnL
AQT01384.1 (1765 aa, - strand): SgnS0. predicted role: biosynthetic; domain order AMP-binding - PKS_PP - PKS_KS(Modular-KS) - PKS_AT - PKS_PP
AQT01385.1 (63 aa, - strand): SgnF. predicted role: other
AQT01386.1 (398 aa, - strand): SgnG. predicted role: biosynthetic, additional; domains p450
AQT01387.1 (352 aa, - strand): SgnC. predicted role: biosynthetic, additional; domain order Aminotran_5
AQT01388.1 (549 aa, - strand): SgnE
AQT01389.1 (626 aa, - strand): SgnB. predicted role: transport
AQT01390.1 (608 aa, - strand): SgnA. predicted role: transport
AQT01391.1 (343 aa, + strand): SgnJ. predicted role: biosynthetic, additional; domains RmlD_sub_bind
AQT01392.1 (255 aa, + strand): SgnI. predicted role: biosynthetic, additional; domain order Thioesterase
AQT01393.1 (9513 aa, + strand): SgnS2. predicted role: biosynthetic; domain order PKS_Docking_Nterm - PKS_KS(Modular-KS) - PKS_AT - PKS_DH - PKS_KR - ACP - PKS_KS(Modular-KS) - PKS_AT - PKS_KR - ACP - PKS_KS(Modular-KS) - PKS_AT - PKS_KR - ACP - PKS_KS(Modular-KS) - PKS_AT - PKS_KR - PKS_PP - PKS_KS(Modular-KS) - PKS_AT - PKS_KR - PKS_PP - PKS_KS(Modular-KS) - PKS_AT - PKS_KR - PKS_PP - PKS_Docking_Cterm
AQT01394.1 (1808 aa, + strand): SgnS3. predicted role: biosynthetic; domain order PKS_KS(Modular-KS) - PKS_AT - PKS_DH - PKS_KR - ACP - PKS_Docking_Cterm
AQT01395.1 (2024 aa, + strand): SgnS4. predicted role: biosynthetic; domain order PKS_Docking_Nterm - PKS_KS(Modular-KS) - PKS_AT - PKS_DH - PKS_KR - ACP - Thioesterase
AQT01396.1 (458 aa, - strand): SgnK. predicted role: biosynthetic, additional
AQT01397.1 (1172 aa, - strand): SgnR. predicted role: regulatory
AQT01398.1 (192 aa, + strand): SgnM
AQT01399.1 (214 aa, + strand): SgnT. predicted role: transport
AQT01400.1 (426 aa, - strand): hypothetical protein

References: PMID 27746324